GPR20: pathway-derived functional interactions
Reactome functional interaction network. Organism: Homo sapiens.

GPR20 is acted on by [catalysis, same complex, shared input] GNAS, GNB1, GNG2.
GPR20 is acted on by [catalysis, shared input] ADORA2B.